# CDX4
Organism: Homo sapiens
Identifier: O14627
Protein name: Homeobox protein CDX-4

Regulation collected from pathway and interaction resources:
CDX2 (Homeobox protein CDX-2) activates CDX4 [SPIKE; PMID 20933081]
Signalling regulators without a cited paper, each activates CDX4: CTNNB1, LEF1, POU2F1 [Wang]
CDX4 (Homeobox protein CDX-4) induces transcription of CDX4 [ExTRI, GOA; PMID 18046332, 20933081, 21471217]
CDX2 (Homeobox protein CDX-2) induces transcription of CDX4 [ExTRI, NTNU.Curated; PMID 20933081]
CTNNB1 (Catenin beta-1) induces transcription of CDX4 [TFactS; PMID 16309666]
HOXA10 (Homeobox protein Hox-A10) induces transcription of CDX4 [ExTRI, GOA; PMID 21471217]
LEF1 (Lymphoid enhancer-binding factor 1) induces transcription of CDX4 [Pavlidis2021, TFactS; PMID 16309666]
POU2F1 (POU domain, class 2, transcription factor 1) induces transcription of CDX4 [ExTRI, NTNU.Curated; PMID 15950614]

Intercellular roles and location: intracellular